Amylopectin (cpd00265) in ModelSEED biochemistry

formula C30H52O26, charge 0, mass 828.0; SMILES OC[C@H]1O[C@H](O[C@H]2[C@H](O)[C@@H](O)[C@@H](OC[C@H]3O[C@H](O[C@H]4[C@H](O)[C@@H](O)[C@@H](O)O[C@@H]4CO)[C@H](O)[C@@H](O)[C@@H]3O[C@H]3O[C@H](CO)[C@@H](O)[C@H](O)[C@H]3O)O[C@@H]2CO)[C@H](O)[C@@H](O)[C@@H]1O; InChIKey WMGFVAGNIYUEEP-WUYNJSITSA-N

Synonyms: CPD-7043; a (1,4)-alpha-glucan containing a (1->6)-alpha-D-glucan branch

KEGG C00317, G11610; MetaCyc Alpha-6-branched-alpha-14-glucans, CPD-7043

Formed in:
- H2O + 6-Phosphogluco-Amylopectins <=> Phosphate + Amylopectin (rxn22733)
- H2O + CPD-13198 <=> Maltose + Amylopectin (rxn22739, EC 3.2.1.-)
- H2O + Branched-Unphos-Amylopectin-Tails <=> Amylopectin + Linear-Malto-Oligosaccharides (rxn22743, EC 3.2.1.68)
- Amylopectin [outside] <=> Amylopectin [inside] (rxn29423)
- H+ [outside] + Amylopectin [outside] <=> H+ [inside] + Amylopectin [inside] (rxn29592)
- H2O [inside] + ATP [inside] + Amylopectin [outside] => ADP [inside] + Phosphate [inside] + H+ [inside] + Amylopectin [inside] (rxn29755)
- H+ [inside] + Amylopectin [outside] <=> H+ [outside] + Amylopectin [inside] (rxn29837)
- Alpha-6-alpha-14-glucans <=> Amylopectin (rxn44453)
- Alpha-Amyloses <=> Amylopectin (rxn46914)
Consumed in:
- Amylopectin + Alpha-Amyloses <=> Starch (rxn40630)
- H2O + Amylopectin <=> 2 1-4-alpha-D-Glucan (rxn59766)